ARHGAP40: pathway-derived functional interactions
Reactome functional interaction network. Organism: Homo sapiens.

ARHGAP40 acts on [catalysis] CDC42, RHOA.